A compound

[Properties]
Formula: C17H34N6O5S
Exact mass: 434.2311
Mol weight: 434.56

[Reactions]
ATP + Glutathione + Spermidine <=> ADP + Orthophosphate + this compound (R01917, EC 6.3.1.8, 6.3.1.9)
this compound + H2O <=> Glutathione + Spermidine (R01918, EC 3.5.1.78, 3.5.1.-)
ATP + this compound + Glutathione <=> ADP + Orthophosphate + Trypanothione (R03822, EC 6.3.1.9)
Trypanothione + H2O <=> Glutathione + this compound (R08350, EC 3.5.1.-)

[Pathways]
Glutathione metabolism (map00480)
Metabolic pathways (map01100)

This compound is Glutathionylspermidine.
KEGG compound C05730
Also called: N1-(gamma-L-Glutamyl-L-cysteinyl-glycyl)-spermidine

[Cross-references]
CAS: 33932-35-3
PubChem: 8032
ChEBI: 16613
PDB-CCD: TS5[PDBj]
